choline biosynthetic gene cluster (FunBGCs FBGC00338)

Organism: Aspergillus nidulans FGSC A4
Core enzymes: NRPS-like

Genes, in cluster order
- atrr (ANIA_05318; XP_662922.1; 1270 aa, -): NRPS-like glycine betaine reductase ATRR

References: PMID 31061132, doi:10.1073/pnas.1903282116